LRRC2 (Homo sapiens): relations recorded in Comparative Toxicogenomics Database

LRRC2 is affected by (+)-catechin [PMID 24763279]; 2,3,7,8-tetrachlorodibenzodioxine [PMID 30096437, 32109520]; 5-aza-2'-deoxycytidine [PMID 17145863]; DDD [PMID 28263720]; DDE [PMID 28263720]; DDT [PMID 28263720]; N(alpha)-methyl-L-tryptophan [PMID 31054353]; S-(1,2-dichlorovinyl)-L-cysteine [PMID 35811015]; aflatoxin B1 [PMID 27153756, 30157460]; aldrin [PMID 28263720]; benzo[a]pyrene [PMID 22228805, 27901495, 32234424]; benzo[a]pyrene diol epoxide I [PMID 20382639]; bisphenol A [PMID 31601247]; cyclosporin A [PMID 27989131]; dieldrin [PMID 28263720]; endrin [PMID 28263720]; fulvestrant [PMID 31601247]; hexachlorocyclohexane [PMID 28263720]; lipopolysaccharide [PMID 35811015]; niclosamide [PMID 36318118]; silicon dioxide [PMID 25895662, 34973136]; simvastatin [PMID 28263720]; valproic acid [PMID 25979313, 29154799].